# ephrin
Organism: Homo sapiens
Source: HGNC, functional category of intercellular communication
Parent category: cell surface ligand

Members (8):
1. EFNA1, EFNA2, EFNA3, EFNA4, EFNA5, EFNB1, EFNB2, EFNB3